Curated chemical-gene interactions, Comparative Toxicogenomics Database
Organism: Sus scrofa

The compound results in increased expression of mRNA:
- NOS3 (PMID 10644584)

Interactions in context:
- BW A868C inhibits the reaction [the compound results in increased expression of NOS3 mRNA] (PMID 10644584)
- the compound inhibits the reaction [BW A868C results in decreased expression of NOS3 mRNA] (PMID 10644584)

Compound: Prostaglandin D2 (MeSH D015230)
